MNXR107510: flavanone,2-oxoglutarate:oxygen oxidoreductase (dehydrating)

Reaction: 2-oxoglutarate + O2 + (2S)-naringenin = CO2 + H(+) + succinate + apigenin + H2O
Mass and charge balanced.
EC numbers: 1.14.11.22 (Transferred entry: 1.14.20.5); 1.14.20.5 (flavone synthase I)

The same reaction in each source database:
- KEGG R02445 (flavanone,2-oxoglutarate:oxygen oxidoreductase (dehydrating)): Naringenin + 2-Oxoglutarate + Oxygen <=> Apigenin + Succinate + CO2 + H2O
- MetaCyc RXN-7686: (2S)-naringenin + 2-oxoglutarate + dioxygen => apigenin + succinate + CO2 + H2O + H+
- Rhea 32755: (2S)-naringenin + 2-oxoglutarate + O2 = apigenin + succinate + CO2 + H2O + H(+)
- ModelSEED rxn01768 (flavanone,2-oxoglutarate:oxygen oxidoreductase (dehydrating); R02445): O2 + 2-Oxoglutarate + Naringenin = H2O + CO2 + Succinate + H+ + Apigenin
- ModelSEED rxn30920 (RXN-7686; flavanone,2-oxoglutarate:oxygen oxidoreductase (dehydrating); reac_968): O2 + 2-Oxoglutarate + Naringenin = H2O + CO2 + Succinate + H+ + Apigenin
